Organism: Homo sapiens
Source: CellTypist, cell subtype

Members (7):
AZU1, CTAG2, CTSG, ELANE, MPO, PRTN3, TRBV10-2

Category: Promyelocytes